FDX2: pathway-derived functional interactions
Reactome functional interaction network. Organism: Homo sapiens.

- FDX2 acts on and is acted on by [activation, catalysis, shared input] FXN, ISCU, LYRM4, NFS1.
- FDX2 is functionally linked, without direction, to [same complex, shared input] FDXR.
- FDX2 is functionally linked, without direction, to [same complex] CYP11A1.